# UDP-N-acetylmuramoyl-L-alanyl-D-glutamate:D-lysine alpha-ligase (ADP-forming)
KEGG reaction R09596

Equation
ATP + UDP-N-acetylmuramoyl-L-alanyl-D-glutamate + D-Lysine <=> ADP + Orthophosphate + N6-(UDP-N-acetyl-alpha-D-muramoyl-L-alanyl-gamma-D-glutamyl)-D-lysine

Compounds
  ATP (C00002, C10H16N5O13P3)
  ADP (C00008, C10H15N5O10P2)
  Orthophosphate (C00009, H3PO4)
  UDP-N-acetylmuramoyl-L-alanyl-D-glutamate (C00692, C28H43N5O23P2)
  D-Lysine (C00739, C6H14N2O2)
  N6-(UDP-N-acetyl-alpha-D-muramoyl-L-alanyl-gamma-D-glutamyl)-D-lysine (C19720, C34H55N7O24P2)

Substrate-product pairs
  ATP / ADP (RC00002)
  UDP-N-acetylmuramoyl-L-alanyl-D-glutamate / N6-(UDP-N-acetyl-alpha-D-muramoyl-L-alanyl-gamma-D-glutamyl)-D-lysine (RC00090)
  D-Lysine / N6-(UDP-N-acetyl-alpha-D-muramoyl-L-alanyl-gamma-D-glutamyl)-D-lysine (RC00096)

Enzymes
  UDP-N-acetylmuramoyl-L-alanyl-D-glutamate---D-lysine ligase (EC 6.3.2.37)

Cross-references
  RHEA: 25276
